Cyp121, Cytochrome P450 (MITE MITE0000438; uniprot A5U4V9, genpept ABQ74059.1)

Cofactors: Heme, NADP, Fe
P450 enzyme CYP121 catalyzes intramolecular C-C bond formation in the biosynthesis of mycocyclosin

Reaction 1: biaryl bond formation, oxidation. CYP121 catalyzes the formation of an intramolecular C-C bond between 2 tyrosyl carbon atoms of cyclodipeptide cyclo(l-Tyr-l-Tyr)
  O=C1N[C@@H](Cc2ccc(O)cc2)C(=O)N[C@H]1Cc1ccc(O)cc1 => O=C1N[C@H]2Cc3ccc(O)c(c3)-c3cc(ccc3O)C[C@@H]1NC2=O
  reaction SMARTS: [#6:1](-[#6:19]1:[#6:20]:[#6:15]:[#6:16](-[#8:21]):[#6:17]:[#6:18]:1)/[#6@@:2]1-[#7:24]-[#6:22](=[#8:23])-[#6@:6](-[#6:7]-[#6:8]2:[#6:13]:[#6:12]:[#6:11](-[#8:14]):[#6:10]:[#6:9]:2)/[#7:5]-[#6:3]-1=[#8:4]>>[#6:7]1-[#6:8]2:[#6:13]:[#6:12](:[#6:11](-[#8:14]):[#6:10]:[#6:9]:2)-[#6:17]2:[#6:16](-[#8:21]):[#6:15]:[#6:20]:[#6:19](:[#6:18]:2)-[#6:1]-[#6@:2]2-[#6:3](-[#7:5]-[#6@@:6]/1-[#6:22](-[#7:24]/2)=[#8:23])=[#8:4]
  evidence: Heterologous expression, In vitro assay; doi:10.1073/pnas.0812191106

References: doi:10.1073/pnas.081219110